Reaction: Digalactosyl-diacylglycerol(18:1(9Z)/16:0) + UDP = UDP-alpha-D-galactose + Monogalactosyldiacylglycerol (1-(9Z)-octadecenoyl,2-hexadecanoyl, 18:1(9Z)/16:0)
Not balanced or not checked.
Compounds:
- Digalactosyl-diacylglycerol(18:1(9Z)/16:0) (MNXM1092840; biggM:dgdg1819Z160Z)
- UDP (MNXM1102128; chebi:58223), C9H11N2O12P2, charge -3, SMILES O=C1C=CN([C@@H]2O[C@H](COP(=O)([O-])OP(=O)([O-])[O-])[C@@H](O)[C@H]2O)C(=O)N1
- UDP-alpha-D-galactose (MNXM1104754; chebi:66914), C15H22N2O17P2, charge -2, SMILES O=C1C=CN([C@@H]2O[C@H](COP(=O)([O-])OP(=O)([O-])O[C@H]3O[C@H](CO)[C@H](O)[C@H](O)[C@H]3O)[C@@H](O)[C@H]2O)C(=O)N1
- Monogalactosyldiacylglycerol (1-(9Z)-octadecenoyl,2-hexadecanoyl, 18:1(9Z)/16:0) (MNXM146593; biggM:mgdg1819Z160)

The same reaction in each source database:
- BiGG: H+ + UDP C9H11N2O12P2 + Digalactosyl-diacylglycerol(18:1(9Z)/16:0) = UDPgalactose + Monogalactosyldiacylglycerol (1-(9Z)-octadecenoyl,2-hexadecanoyl, 18:1(9Z)/16:0)

Names: UDP-galactose-dependent DGDG synthase(18:1(9Z)/16:0)

Source identifiers: BiGG DGDGS_OLE_PALM
MetaNetX MNXR155771
